Relations of Homo sapiens PCBD1 in Recon X, through Pathway Commons
These relations were computed from reaction records, so a cited paper may support only one of the underlying steps.

PCBD1 catalyses a step that follows the step catalysed by PAH [PMID 3298976, 7744010, 8352282, 8444860, 8889590, 9450897 and 2 more]; PCBD2 [PMID 1355046, 1988938, 8921004, 10727395]; TPH1 [PMID 7744010, 7986090, 8352282, 8444860, 10727395, 10872454 and 2 more]; TPH2 [PMID 7744010, 8352282, 8444860, 10727395, 10872454, 12379098 and 2 more].
PCBD1 catalyses a step that precedes the step catalysed by BCKDHB [PMID 10727395]; OGDH [PMID 3298976, 4074362, 10727395]; OGDHL [PMID 3298976, 4074362, 10727395]; PCBD2 [PMID 1355046, 1988938, 8921004, 10727395]; PDHA1 [PMID 7317032, 10727395]; PDHA2 [PMID 7317032, 10727395]; PDHB [PMID 7317032, 10727395]; QDPR [PMID 3033643, 7744010, 8262916, 8352282, 8444860, 10727395]; TMEM91 [PMID 10727395].
PCBD1 controls consumption of 4a-hydroxytetrahydrobiopterin [PMID 1355046, 1988938, 7744010, 8352282, 8444860, 8921004 and 1 more]; L-erythro-7,8-dihydrobiopterin [PMID 1355046, 1988938, 8921004, 10727395].
PCBD1 controls production of 4a-hydroxytetrahydrobiopterin [PMID 1355046, 1988938, 8921004, 10727395]; 6,7-dihydrobiopterin [PMID 7744010, 8352282, 8444860, 10727395]; L-erythro-7,8-dihydrobiopterin [PMID 1355046, 1988938, 8921004, 10727395].